Type: small molecule
Organism: Homo sapiens

Targets:
- [this small molecule] up-regulates the quantity of ubiquinol (small molecule) as its precursor. PMID 30449682
- [this small molecule] up-regulates the quantity of ubiquinol-10 (small molecule) as its precursor. PMID 12231006

Regulator: coenzyme Q10
Identifier: CHEBI:46245